9 reactions in ModelSEED biochemistry, ordered through shared intermediates.

1. rxn00248 | (S)-malate:NAD+ oxidoreductase | NAD + L-Malate <=> NADH + Oxaloacetate + H+ | EC 1.1.1.299, 1.1.1.37; dG'0 5.6 +/- 1.1 kcal/mol (openTECR)
2. rxn00256 | acetyl-CoA:oxaloacetate C-acetyltransferase (thioester-hydrolysing) | CoA + H+ + Citrate <=> H2O + Acetyl-CoA + Oxaloacetate | EC 2.3.3.1, 2.3.3.16, 2.3.3.3, 4.1.3.7; dG'0 8.6 +/- 0.5 kcal/mol (openTECR)
3. rxn00285 | Succinate:CoA ligase (ADP-forming) | ATP + CoA + Succinate <=> ADP + Phosphate + Succinyl-CoA | EC 6.2.1.5; dG'0 0.8 +/- 0.0 kcal/mol (openTECR)
4. rxn08094 | 2-Oxoglutarate dehydrogenase complex | NAD + CoA + 2-Oxoglutarate <=> NADH + CO2 + Succinyl-CoA | EC 1.2.1.M9, 1.2.4.2, 1.8.1.4, 2.3.1.61
5. rxn00799 | (S)-malate hydro-lyase (fumarate-forming) | L-Malate <=> H2O + Fumarate | EC 4.2.1.2; dG'0 0.9 +/- 0.1 kcal/mol (openTECR)
6. rxn00974 | citrate hydro-lyase (cis-aconitate-forming) | Citrate <=> H2O + cis-Aconitate | EC 4.2.1.3, 4.2.1.4; dG'0 1.8 +/- 0.1 kcal/mol (openTECR)
7. rxn15280 | isocitrate hydro-lyase (cis-aconitate-forming) | D-threo-Isocitric acid <=> H2O + cis-Aconitate | EC 4.2.1.3; dG'0 0.4 +/- 0.1 kcal/mol (openTECR)
8. rxn15056 | Isocitrate:NAD+ oxidoreductase (decarboxylating) | NAD + D-threo-Isocitric acid <=> NADH + CO2 + 2-Oxoglutarate | EC 1.1.1.286, 1.1.1.41
9. rxn41717 | unnamed reaction | Succinate + ETR-Quinones <=> Fumarate + ETR-Quinols

The MetaCyc pathway above is TCA cycle II (plants and fungi).
Classes: Generation of Precursor Metabolite and Energy
Contained in: superpathway of cytosolic glycolysis (plants), pyruvate dehydrogenase and TCA cycle; TCA cycle